A KEGG ortholog group

Reactions catalysed:
ATP <=> 3',5'-Cyclic AMP + Diphosphate (R00089)
GTP <=> 3',5'-Cyclic GMP + Diphosphate (R00434)

Pathways:
Purine metabolism (map00230)
Metabolic pathways (map01100)
Endocrine resistance (map01522)
Rap1 signaling pathway (map04015)
cGMP-PKG signaling pathway (map04022)
cAMP signaling pathway (map04024)
Chemokine signaling pathway (map04062)
Phospholipase D signaling pathway (map04072)
Hormone signaling (map04081)
Neuroactive ligand signaling (map04082)
Oocyte meiosis (map04114)
Longevity regulating pathway (map04211)
Longevity regulating pathway - multiple species (map04213)
Adrenergic signaling in cardiomyocytes (map04261)
Vascular smooth muscle contraction (map04270)
Apelin signaling pathway (map04371)
Gap junction (map04540)
Platelet activation (map04611)
Circadian entrainment (map04713)
Thermogenesis (map04714)
Retrograde endocannabinoid signaling (map04723)
Glutamatergic synapse (map04724)
Cholinergic synapse (map04725)
Serotonergic synapse (map04726)
GABAergic synapse (map04727)
Dopaminergic synapse (map04728)
Inflammatory mediator regulation of TRP channels (map04750)
map04900 (map04900)
Insulin secretion (map04911)
GnRH signaling pathway (map04912)
Ovarian steroidogenesis (map04913)
Progesterone-mediated oocyte maturation (map04914)
Estrogen signaling pathway (map04915)
Melanogenesis (map04916)
Thyroid hormone synthesis (map04918)
Oxytocin signaling pathway (map04921)
Regulation of lipolysis in adipocytes (map04923)
Renin secretion (map04924)
Aldosterone synthesis and secretion (map04925)
Relaxin signaling pathway (map04926)
Cortisol synthesis and secretion (map04927)
Parathyroid hormone synthesis, secretion and action (map04928)
Cushing syndrome (map04934)
Growth hormone synthesis, secretion and action (map04935)
Salivary secretion (map04970)
Gastric acid secretion (map04971)
Pancreatic secretion (map04972)
Bile secretion (map04976)
Parkinson disease (map05012)
Cocaine addiction (map05030)
Amphetamine addiction (map05031)
Morphine addiction (map05032)
Alcoholism (map05034)
Human cytomegalovirus infection (map05163)
Human T-cell leukemia virus 1 infection (map05166)
Pathways in cancer (map05200)
Chemical carcinogenesis - receptor activation (map05207)
Dilated cardiomyopathy (map05414)

Diseases:
Familial dyskinesia with facial myokymia (H02389)
Neurodevelopmental disorder with movement abnormalities or hypotonia (H02397)

Functional classification:
Enzymes > 4. Lyases > 4.6  Phosphorus-oxygen lyases > 4.6.1  Phosphorus-oxygen lyases (only sub-subclass identified to date) > 4.6.1.1  adenylate cyclase

This ortholog is adenylate cyclase 5.
KEGG ortholog K08045
Symbol: ADCY5
EC: 4.6.1.1

Genes in model organisms:
Homo sapiens (human): ADCY5
Mus musculus (house mouse): Adcy5
Rattus norvegicus (rat): Adcy5
Danio rerio (zebrafish): adcy5

Cross-references:
GO: 0004016

References:
Ludwig MG and Seuwen K. Characterization of the human adenylyl cyclase gene family: cDNA, gene structure, and tissue distribution of the nine isoforms. J Recept Signal Transduct Res 22:79-110 (2002) doi:10.1081/RRS-120014589
Ding Q et al. Raf kinase activation of adenylyl cyclases: isoform-selective regulation. Mol Pharmacol 66:921-8 (2004) doi:10.1124/mol.66.4.921
